Reaction: 1,2-Diacyl-sn-glycerol(16:1(9Z)/14:0) (MNXM1091519) + (9Z)-hexadecenoate (MNXM1107900) = Triacylglycerol (16:1(9Z)/14:0/16:1(9Z)) (MNXM1094187) + H2O (WATER)
Not balanced or not checked.
Compounds:
- 1,2-Diacyl-sn-glycerol(16:1(9Z)/14:0) (MNXM1091519; biggM:12dgr1619Z140)
- (9Z)-hexadecenoate (MNXM1107900; chebi:32372), C16H29O2, charge -1, SMILES CCCCCC/C=C\CCCCCCCC(=O)[O-]
- Triacylglycerol (16:1(9Z)/14:0/16:1(9Z)) (MNXM1094187; biggM:tag1619Z1401619Z)
- H2O (WATER; mnx:WATER), H2O, charge 0, SMILES [H]O[H]

The same reaction in each source database:
- BiGG: H+ + Hexadecenoate (n-C16:1) + 1,2-Diacyl-sn-glycerol(16:1(9Z)/14:0) = H2O H2O + Triacylglycerol (16:1(9Z)/14:0/16:1(9Z))

Names: Triacylglycerol acylhydrolase (16:1(9Z)/14:0/16:1(9Z))

Source identifiers: BiGG TAGAH_HDE_MYRS_HDE_c
MetaNetX MNXR162841
